Ttll6 (MGI:MGI:2683461)
GO-CAM causal activity model. Organism: Mus musculus.

Annotated activities:
- Ttll6 acts causally upstream of or within microtubule severing [PMID 20530212]
- Ttll6 acts causally upstream of or within protein polyglutamylation [PMID 20530212]
- Ttll6 acts causally upstream of or within microtubule bundle formation [PMID 20530212]
- Ttll6 acts causally upstream of or within positive regulation of cilium movement [PMID 23897886]